Reaction: 3-methoxy-acetaminophen (MNXM1091856) + S-adenosyl-L-homocysteine (MNXM1102167) + UDP-alpha-D-glucuronate (MNXM1104890) = UDP (MNXM1102128) + S-adenosyl-L-methionine (MNXM1363767) + Glucuronide-conjugate of 3-methoxy-acetaminophen (MNXM744704)
Not balanced or not checked.
Compounds:
- 3-methoxy-acetaminophen (MNXM1091856; biggM:3meacmp)
- S-adenosyl-L-homocysteine (MNXM1102167; chebi:57856), C14H20N6O5S, charge 0, SMILES NC1=NC=NC2=C1N=CN2[C@@H]1O[C@H](CSCC[C@H]([NH3+])C(=O)[O-])[C@@H](O)[C@H]1O
- UDP-alpha-D-glucuronate (MNXM1104890; chebi:58052), C15H19N2O18P2, charge -3, SMILES O=C1C=CN([C@@H]2O[C@H](COP(=O)([O-])OP(=O)([O-])O[C@H]3O[C@H](C(=O)[O-])[C@@H](O)[C@H](O)[C@H]3O)[C@@H](O)[C@H]2O)C(=O)N1
- UDP (MNXM1102128; chebi:58223), C9H11N2O12P2, charge -3, SMILES O=C1C=CN([C@@H]2O[C@H](COP(=O)([O-])OP(=O)([O-])[O-])[C@@H](O)[C@H]2O)C(=O)N1
- S-adenosyl-L-methionine (MNXM1363767; chebi:59789), C15H23N6O5S, charge 1, SMILES C[S+](CC[C@H]([NH3+])C(=O)[O-])C[C@H]1O[C@@H](N2C=NC3=C2N=CN=C3N)[C@H](O)[C@@H]1O
- Glucuronide-conjugate of 3-methoxy-acetaminophen (MNXM744704; biggM:glc3meacp), C14H17NO9, charge 0, SMILES CC(=O)NC1=CC=C(O)C(OC2OC(C(=O)O)C(O)C(O)C2O)=C1

The same reaction in each source database:
- BiGG: S-Adenosyl-L-methionine + UDP C9H11N2O12P2 + Glucuronide-conjugate of 3-methoxy-acetaminophen = S-Adenosyl-L-homocysteine + UDP-D-glucuronate + 3-methoxy-acetaminophen

Names: Glucuronidation of 3-methoxy-acetaminophen in hepatocytes

Source identifiers: BiGG GLC3MEACPhr
MetaNetX MNXR157747
